Rhoq (ras homolog family member Q)
Mus musculus, PhosphoSitePlus regulatory sites

Protein type: G protein; G protein, monomeric; G protein, monomeric, Rho; Motility/polarity/chemotaxis
UniProt: Q8R527

Modified sites with a known effect (1):
- T189 phosphorylation: ILTPKKHtVKKRIGS | function: intracellular localization | process: cytoskeletal reorganization | PMID 18948252
